Pathway figure: KEGG pathway for Hippo signaling pathway
Paper: Analysis of Differentially Expressed Proteins in Mycobacterium avium-Infected Macrophages Comparing with Mycobacterium tuberculosis-Infected Macrophages. Dongjun Yang, et al. Biomed Res Int. 2017;2017:5103803. PMC5442340, F4
Candidate Homo sapiens genes, from OCR of the figure and alias matching: AMOT, LATS1, LATS2, RASSF6, AREG, AFP, MYC, CTNNB1, SOS2, AIC

Caption: KEGG pathway for Hippo signaling pathway. The differentially expressed proteins were labeled as red.
